PVT1 (Homo sapiens): relations recorded in Comparative Toxicogenomics Database
Pathway Commons computed the links between genes from records about chemicals. Many just mean that two genes share a chemical or a treatment in the cited papers.

PVT1 changes the state of IL1B [PMID 32830409]; IL6 [PMID 32830409]; TNF [PMID 32830409].
PVT1 controls expression of ABCB1 [PMID 35213076]; ABCC1 [PMID 35213076]; ABCC2 [PMID 35213076]; BAX [PMID 35213076]; BCL2 [PMID 35213076]; CDKN1A [PMID 35213076]; MDM2 [PMID 35213076]; MIR149 [PMID 32830409]; MYD88 [PMID 32830409]; TP53 [PMID 35213076].
PVT1 has its expression controlled by NOG [PMID 27188386].
PVT1 has its state changed by AQP7 [PMID 11972053, 32406909]; AQP9 [PMID 11972053, 19341753, 32406909]; AS3MT [PMID 28537708, 32406909]; CTSL [PMID 23968587, 32406909]; GSTO1 [PMID 16930657, 32406909]; PNP [PMID 12928150, 19248796, 32406909]; SLCO1B1 [PMID 16479312, 32406909].
PVT1 is affected by 17beta-estradiol [PMID 31614463]; 5-fluorouracil [PMID 16709241]; Arsenic [PMID 25304211, 27838757]; Lactic Acid [PMID 30851411]; Platelet Activating Factor [PMID 32830409]; aflatoxin B1 [PMID 27153756, 30157460]; arsenite(3-) [PMID 32406909]; benzo[a]pyrene [PMID 27901495, 30157460, 32234424]; benzo[e]pyrene [PMID 30157460]; bisphenol A [PMID 31601247]; butanal [PMID 26079696]; cadmium dichloride [PMID 26472689]; cantharidin [PMID 31945315]; cyclosporin A [PMID 27989131]; dorsomorphin [PMID 27188386]; doxorubicin [PMID 30031762, 36227756]; fipronil [PMID 28991164]; fulvestrant [PMID 31601247]; lead(0) [PMID 19921347]; leflunomide [PMID 19751817, 28988120]; mercury dibromide [PMID 26272509, 27188386]; methapyrilene [PMID 30157460]; methylmercury chloride [PMID 28001369]; nickel atom [PMID 14575637, 25583101]; p-chloromercuribenzoic acid [PMID 26272509, 27188386].
PVT1 is affected by phenylmercury acetate [PMID 26272509, 27188386]; sodium arsenite [PMID 29301061, 34032870]; sulindac sulfide [PMID 12734198]; temozolomide [PMID 31758290]; trichostatin A [PMID 14575637]; valproic acid [PMID 29154799].
PVT1 is in a complex with G3BP1.